Reaction: beta-D-glucose + biochanin A = biochanin A 7-O-beta-D-glucoside + H2O
Mass and charge balanced.
Compounds:
- beta-D-glucose (MNXM1364060; chebi:15903), C6H12O6, charge 0, SMILES OC[C@H]1O[C@@H](O)[C@H](O)[C@@H](O)[C@@H]1O
- biochanin A (MNXM1728; chebi:58194), C16H11O5, charge -1, SMILES COC1=CC=C(C2=COC3=C(C2=O)C(O)=CC([O-])=C3)C=C1
- biochanin A 7-O-beta-D-glucoside (MNXM1371469; chebi:77804), C22H21O10, charge -1, SMILES COC1=CC=C(C2=COC3=CC(O[C@@H]4O[C@H](CO)[C@@H](O)[C@H](O)[C@H]4O)=CC([O-])=C3C2=O)C=C1
- H2O (WATER; mnx:WATER), H2O, charge 0, SMILES [H]O[H]

The same reaction in each source database:
- ModelSEED: H2O + Biochanin A-beta-D-glucoside = H+ + beta-D-Glucose + Biochanin A

Names: RXN-4705.c

Source identifiers: ModelSEED rxn23975
MetaNetX MNXR176828
